Prolyl 3-hydroxylase 3 (gene P3H3, UniProt Q8CG70, HMDBP14109); also called Leprecan-like protein 2, Protein B

Organism: Mus musculus
EC: 1.14.11.7
Specific function: Part of a complex composed of PLOD1, P3H3 and P3H4 that catalyzes hydroxylation of lysine residues in collagen alpha chains and is required for normal assembly and cross-linkling of collagen fibrils (PubMed:27119146). Required for normal hydroxylation of lysine residues in type I collagen chains in skin, bone, tendon, aorta and cornea (PubMed:28115524). Required for normal skin stability via its role in hydroxylation of lysine residues in collagen alpha chains and in collagen fibril assembly (PubMed:27119146, PubMed:28115524). Apparently not required for normal prolyl 3-hydroxylation on collagen chains, possibly because it functions redundantly with other prolyl 3-hydroxylases (PubMed:28115524).
Domains: 2OG-FeII_Oxy_3 (PF13640)

Reactions:
L-proline-[procollagen] + Oxoglutaric acid + Oxygen = trans-3-hydroxy-L-proline-[procollagen] + Succinic acid + CO(2) (experimental data)

Associated metabolites:
Prolyl

Gene Ontology:
Biological process: collagen biosynthetic process; collagen metabolic process; peptidyl-lysine hydroxylation; negative regulation of cell proliferation
Cellular component: catalytic complex; endoplasmic reticulum
Molecular function: L-ascorbic acid binding; iron ion binding; procollagen-proline 3-dioxygenase activity

References:
PMID 15489334, PMID 15063763, PMID 21183079, PMID 9445485, PMID 15044469, PMID 27119146, PMID 28115524